Variant: H3-3B mutation
KEGG variant 3021v1, Homo sapiens
Type: Loss of function
Gene: H3-3B  H3.3 histone B

Variations:
* mutations; OmimVar: 601058

Networks:
* Epigenetic regulation by Polycomb complexes (nt06523)

Diseases:
* Bryant-Li-Bhoj neurodevelopmental syndrome (H02617)

References:
* Bryant L et al. Histone H3.3 beyond cancer: Germline mutations in Histone 3 Family 3A and 3B cause a previously unidentified neurodegenerative disorder in 46 patients. Sci Adv 6:6/49/eabc9207 (2020) doi:10.1126/sciadv.abc9207
